A KEGG ortholog group

[Functional classification]
- KEGG Orthology (KO) > Brite Hierarchies > Protein families: genetic information processing > Messenger RNA biogenesis
- Messenger RNA biogenesis > Eukaryotic type > mRNA surveillance and transport factors > Transport factors > Nuclear pore complex

Name of this ortholog: nucleoporin NUP42
KEGG ortholog K18716
Symbol: NUP42, RIP1

[Genes in model organisms]
- Saccharomyces cerevisiae (budding yeast): NUP42

[Cross-references]
- GO: 0005487 0017056
- TC: 1.I.1.1

[References]
- Strahm Y et al. The RNA export factor Gle1p is located on the cytoplasmic fibrils of the NPC and physically interacts with the FG-nucleoporin Rip1p, the DEAD-box protein Rat8p/Dbp5p and a new protein Ymr 255p. EMBO J 18:5761-77 (1999) doi:10.1093/emboj/18.20.5761
